L-arginine degradation via ADI pathway in Borreliella burgdorferi (strain ZS7) (Borrelia burgdorferi)

Class: Amino-acid degradation

Sub-pathway: carbamoyl phosphate from L-arginine
Step 1 of 2: Arginine deiminase, gene arcA (BbuZS7_0871), UniProt B7J0T5, EC 3.5.3.6
  L-arginine + H2O = L-citrulline + NH4(+) [RHEA:19597]
  Location: Cytoplasm
  Evidence for the pathway: by sequence model
Step 2 of 2: Ornithine carbamoyltransferase, gene arcB (BbuZS7_0872), UniProt B7J0T6, EC 2.1.3.3
  carbamoyl phosphate + L-ornithine = L-citrulline + phosphate + H(+) [RHEA:19513]
  Location: Cytoplasm
  Function: Reversibly catalyzes the transfer of the carbamoyl group from carbamoyl phosphate (CP) to the N(epsilon) atom of ornithine (ORN) to produce L-citrulline.
  Evidence for the pathway: by sequence model
